# Focal segmental glomerulosclerosis
Organism: Homo sapiens
Source: UniProt tissue, tissue

Members (2):
1. PLEKHH2, TMEM63C